# PHKG2 (phosphorylase kinase catalytic subunit gamma 2)

Organism: Homo sapiens
Source: iPTMnet

Substrates (phosphorylation sites) (2):
- PYGM (glycogen phosphorylase, muscle associated): S15 (SIGNOR); PMID 22225877
- PYGL (glycogen phosphorylase L): S15 (SIGNOR); PMID 22225877
